A KEGG reference pathway (all organisms)

[Interactions and regulation]
- IL2 group (IL2, IL4, IL7, IL9, IL15, IL21, TSLP) activates the complex of IL2RA group (IL2RA, IL2RB, IL2RG, IL4R, IL7R, IL9R, IL15RA, IL21R, TSLPR) + JAK1/JAK3.
- The complex of IL2RA group + JAK1/JAK3 activates STAT1 group (STAT1, STAT3, STAT5A, STAT5B, STAT6) by phosphorylation.
- STAT1 group changes state to STAT1 group.
- STAT1 group induces expression of CISH, SOCS1 group (SOCS1, SOCS2, SOCS3, SOCS4, SOCS5, SOCS6_7), BCL2, BCL2L1, MCL1, PIM1, MYC, CCND1/CCND2/CCND3, CDKN1A, AOX and GFAP.
- CISH inhibits STAT1 group, STAT5A/STAT5B, STAT1/STAT3/STAT6, STAT3, STAT3/STAT4, STAT3/STAT5A/STAT5B, STAT1/STAT2 and STAT1/STAT3.
- STAT3 changes state to STAT3.
- STAT3 induces expression of CISH, SOCS1 group, BCL2, BCL2L1, MCL1, PIM1, MYC, CCND1/CCND2/CCND3, CDKN1A, AOX and GFAP.
- SOCS1 group inhibits JAK1/JAK3, JAK2, the complex of JAK1/JAK2 + TYK2, the complex of JAK1/JAK3 + TYK2, the complex of JAK2 + TYK2, the complex of JAK1 + TYK2 and JAK1/JAK2.
- JAK1/JAK3 activates PTPN11 and PIK3CA_B_D/PIK3R1_2_3 by phosphorylation.
- PIK3CA_B_D/PIK3R1_2_3 indirectly activates AKT.
- AKT indirectly activates MTOR.
- The complex of JAK1/JAK3 + TYK2 activates PTPN11 and PIK3CA_B_D/PIK3R1_2_3 by phosphorylation.
- The complex of JAK1/JAK2 + TYK2 activates PTPN11 and PIK3CA_B_D/PIK3R1_2_3 by phosphorylation.
- JAK2 activates PTPN11 and PIK3CA_B_D/PIK3R1_2_3 by phosphorylation.
- The complex of JAK1 + TYK2 activates PTPN11 and PIK3CA_B_D/PIK3R1_2_3 by phosphorylation.
- The complex of JAK2 + TYK2 activates PTPN11 and PIK3CA_B_D/PIK3R1_2_3 by phosphorylation.
- JAK1/JAK2 activates PTPN11 and PIK3CA_B_D/PIK3R1_2_3 by phosphorylation.
- STAT1/STAT3/STAT6 changes state to STAT1/STAT3/STAT6.
- STAT1/STAT3/STAT6 induces expression of CISH, SOCS1 group, BCL2, BCL2L1, MCL1, PIM1, MYC, CCND1/CCND2/CCND3, CDKN1A, AOX and GFAP.
- STAT5A/STAT5B changes state to STAT5A/STAT5B.
- STAT5A/STAT5B induces expression of CISH, SOCS1 group, BCL2, BCL2L1, MCL1, PIM1, MYC, CCND1/CCND2/CCND3, CDKN1A, AOX and GFAP.
- STAT1/STAT2 changes state to STAT1/STAT2.
- STAT1/STAT2 induces expression of CISH, SOCS1 group, BCL2, BCL2L1, MCL1, PIM1, MYC, CCND1/CCND2/CCND3, CDKN1A, AOX and GFAP.
- STAT3/STAT5A/STAT5B changes state to STAT3/STAT5A/STAT5B.
- STAT3/STAT5A/STAT5B induces expression of CISH, SOCS1 group, BCL2, BCL2L1, MCL1, PIM1, MYC, CCND1/CCND2/CCND3, CDKN1A, AOX and GFAP.
- STAT3/STAT4 changes state to STAT3/STAT4.
- STAT3/STAT4 induces expression of CISH, SOCS1 group, BCL2, BCL2L1, MCL1, PIM1, MYC, CCND1/CCND2/CCND3, CDKN1A, AOX and GFAP.
- STAT1/STAT3 changes state to STAT1/STAT3.
- STAT1/STAT3 induces expression of CISH, SOCS1 group, BCL2, BCL2L1, MCL1, PIM1, MYC, CCND1/CCND2/CCND3, CDKN1A, AOX and GFAP.
- STAT1/STAT3 changes state to STAT1/STAT3.
- STAT1/STAT3 induces expression of CISH, SOCS1 group, BCL2, BCL2L1, MCL1, PIM1, MYC, CCND1/CCND2/CCND3, CDKN1A, AOX and GFAP.
- PTPN2 inhibits JAK1/JAK3, JAK2, the complex of JAK1/JAK2 + TYK2, the complex of JAK1/JAK3 + TYK2, the complex of JAK2 + TYK2, the complex of JAK1 + TYK2 and JAK1/JAK2 by dephosphorylation.
- PTPN6 inhibits JAK1/JAK3, JAK2, the complex of JAK1/JAK2 + TYK2, the complex of JAK1/JAK3 + TYK2, the complex of JAK2 + TYK2, the complex of JAK1 + TYK2 and JAK1/JAK2 by dephosphorylation.
- STAM activates JAK1/JAK3, JAK2, the complex of JAK1/JAK2 + TYK2, the complex of JAK1/JAK3 + TYK2, the complex of JAK2 + TYK2, the complex of JAK1 + TYK2 and JAK1/JAK2.
- IL3/IL5/CSF2 activates the complex of JAK2 + IL3RA group (IL3RA, IL5RA, CSF2RA, CSF2RB).
- The complex of JAK2 + IL3RA group activates STAT5A/STAT5B by phosphorylation.
- IL6 group (IL6, IL11, IL13, IL27, IL31, OSM, LIF, CNTF, CTF1, CTF2, CLCF1) activates the complex of JAK1/JAK2 + IL4R group (IL4R, IL6R, IL6ST, IL11RA, IL13RA1, IL13RA2, IL27RA, IL31RA, OSMR, LIFR, CNTFR) + TYK2.
- The complex of JAK1/JAK2 + IL4R group + TYK2 activates STAT1/STAT3/STAT6 by phosphorylation.
- IL10 group (IL10, IL19, IL22, IL20, IL24, IL26) activates the complex of IL10RA group (IL10RA, IL10RB, IL20RA, IL20RB, IL22RA1, IL22RA2) + JAK1/JAK3 + TYK2.
- The complex of IL10RA group + JAK1/JAK3 + TYK2 activates STAT3 by phosphorylation.
- PTPN2 inhibits STAT1 group, STAT5A/STAT5B, STAT1/STAT3/STAT6, STAT3, STAT3/STAT4, STAT3/STAT5A/STAT5B, STAT1/STAT2 and STAT1/STAT3 by dephosphorylation.
- PIAS1 group (PIAS1, PIAS2, PIAS3, PIAS4) inhibits STAT1 group, STAT5A/STAT5B, STAT1/STAT3/STAT6, STAT3, STAT3/STAT4, STAT3/STAT5A/STAT5B, STAT1/STAT2 and STAT1/STAT3.
- IL12A/IL12B/IL23A activates the complex of JAK2 + IL12RB1/IL12RB2/IL23R + TYK2.
- The complex of JAK2 + IL12RB1/IL12RB2/IL23R + TYK2 activates STAT3/STAT4 by phosphorylation.
- EPO group (EPO, GH, PRL, THPO, CSF3, LEP, UPD) activates the complex of JAK2 + EPOR group (EPOR, GHR, PRLR, TPOR, CSF3R, LEPR, DOME).
- The complex of JAK2 + EPOR group activates STAT3/STAT5A/STAT5B by phosphorylation.
- IFNA group (IFNA, IFNB, IFNE, IFNK, IFNL1, IFNL2_3, IFNW) activates the complex of JAK1 + IFNAR1 group (IFNAR1, IFNAR2, IFNLR1, IL10RB) + TYK2.
- The complex of JAK1 + IFNAR1 group + TYK2 activates STAT1/STAT2 by phosphorylation.
- EP300 activates STAT1 group, STAT5A/STAT5B, STAT1/STAT3/STAT6, STAT3, STAT3/STAT4, STAT3/STAT5A/STAT5B, STAT1/STAT2 and STAT1/STAT3.
- FHL1 ubiquitinates STAT1 group, STAT5A/STAT5B, STAT1/STAT3/STAT6, STAT3, STAT3/STAT4, STAT3/STAT5A/STAT5B, STAT1/STAT2 and STAT1/STAT3.
- IFNG activates the complex of JAK1/JAK2 + IFNGR1/IFNGR2.
- The complex of JAK1/JAK2 + IFNGR1/IFNGR2 activates STAT1/STAT3 by phosphorylation.
- EGF/PDGFA/PDGFB activates the complex of JAK1/JAK2 + EGFR/PDGFRA/PDGFRB.
- The complex of JAK1/JAK2 + EGFR/PDGFRA/PDGFRB activates STAT1/STAT3 by phosphorylation.
- IRF9 binds STAT1/STAT2.
- The complex of GRB2 + PTPN11 activates SOS.
- SOS activates HRAS.
- HRAS activates RAF1.

[Orthologs on the map]
- aldehyde oxidase (AOX, K00157) [EC 1.2.3.1]: human AOX1
- phosphatidylinositol-4,5-bisphosphate 3-kinase catalytic subunit alpha/beta/delta (PIK3CA_B_D, K00922) [EC 2.7.1.153]: human PIK3CA, PIK3CB, PIK3CD, PIK3CG
- apoptosis regulator Bcl-2 (BCL2, K02161): human BCL2
- myeloid leukemia cell differntiation protein MCL-1 (MCL1, K02539): human MCL1
- phosphoinositide-3-kinase regulatory subunit alpha/beta/delta (PIK3R1_2_3, K02649): human P3R3URF-PIK3R3, PIK3R5, PIK3R1, PIK3R2, PIK3R3
- GTPase HRas (HRAS, K02833): human HRAS
- son of sevenless (SOS, K03099): human SOS1, SOS2; budding yeast CDC25
- epidermal growth factor (EGF, K04357): human EGF
- platelet-derived growth factor subunit A (PDGFA, K04359): human PDGFA, PDGFB
- epidermal growth factor receptor (EGFR, ERBB1, K04361) [EC 2.7.10.1]: human EGFR
- platelet-derived growth factor receptor alpha (PDGFRA, CD140A, K04363) [EC 2.7.10.1]: human PDGFRA
- growth factor receptor-bound protein 2 (GRB2, K04364): human GRB2
- RAF proto-oncogene serine/threonine-protein kinase (RAF1, K04366) [EC 2.7.11.1]: human RAF1
- Myc proto-oncogene protein (MYC, K04377): human MYC
- Janus kinase 2 (JAK2, K04447) [EC 2.7.10.2]: human JAK2
- RAC serine/threonine-protein kinase (AKT, K04456) [EC 2.7.11.1]: human AKT3, AKT1, AKT2
- E1A/CREB-binding protein (EP300, CREBBP, K04498) [EC 2.3.1.48]: human CREBBP, EP300
- G1/S-specific cyclin-D1 (CCND1, K04503): human CCND1
- Bcl-2-like 1 (apoptosis regulator Bcl-X) (BCL2L1, bcl-xL, K04570): human BCL2L1
- interferon gamma (IFNG, K04687): human IFNG
- signal transducer and activator of transcription 3 (STAT3, K04692): human STAT3
- interferon regulatory factor 9 (IRF9, ISGF3G, K04693): human IRF9
- suppressor of cytokine signaling 1 (SOCS1, JAB, K04694): human SOCS1
- suppressor of cytokine signaling 2 (SOCS2, CIS2, K04695): human SOCS2
- suppressor of cytokine signaling 3 (SOCS3, CIS3, K04696): human SOCS3
- suppressor of cytokine signaling 4 (SOCS4, K04697): human SOCS4
- suppressor of cytokine signaling 5 (SOCS5, K04698): human SOCS5
- suppressor of cytokine signaling 6/7 (SOCS6_7, K04699): human SOCS7, SOCS6
- cytokine inducible SH2-containing protein (CISH, K04701): human CISH
- proto-oncogene serine/threonine-protein kinase Pim-1 (PIM1, K04702) [EC 2.7.11.1]: human PIM1
- signal transducing adaptor molecule (STAM, K04705): human STAM2, STAM; budding yeast HSE1
- E3 SUMO-protein ligase PIAS1 (PIAS1, K04706) [EC 2.3.2.-]: human PIAS1; budding yeast SIZ1
- interleukin 3 (IL3, K04736): human IL3
- interleukin 3 receptor alpha (IL3RA, CD123, K04737): human IL3RA
- cytokine receptor common subunit beta (CSF2RB, IL3RB, K04738): human CSF2RB
- interleukin 6 receptor (IL6R, CD126, K05055): human IL6R
- interleukin 11 receptor alpha (IL11RA, K05056): human IL11RA
- oncostatin M receptor (OSMR, K05057): human OSMR
- leukemia inhibitory factor receptor (LIFR, CD118, K05058): human LIFR
- ciliary neurotrophic factor receptor (CNTFR, K05059): human CNTFR
- interleukin 6 signal transducer (IL6ST, GP130, K05060): human IL6ST
- granulocyte colony-stimulating factor receptor (CSF3R, CD114, K05061): human CSF3R
- leptin receptor (LEPR, CD295, K05062): human LEPR
- interleukin 12 receptor beta-1 (IL12RB1, CD212, K05063): human IL12RB1
- interleukin 12 receptor beta-2 (IL12RB2, K05064): human IL12RB2
- interleukin 23 receptor (IL23R, K05065): human IL23R
- granulocyte-macrophage colony-stimulating factor receptor alpha (CSF2RA, GMCSFR, K05066): human CSF2RA
- interleukin 5 receptor alpha (IL5RA, CD125, K05067): human IL5RA
- interleukin 2 receptor alpha (IL2RA, CD25, K05068): human IL2RA
- interleukin 2 receptor beta (IL2RB, CD122, K05069): human IL2RB
- interleukin 2 receptor gamma (IL2RG, CD132, K05070): human IL2RG
- interleukin 4 receptor (IL4R, CD124, K05071): human IL4R
- interleukin 7 receptor (IL7R, CD127, K05072): human IL7R
- interleukin 9 receptor (IL9R, CD129, K05073): human IL9R
- interleukin 15 receptor alpha (IL15RA, CD215, K05074): human IL15RA
- interleukin 21 receptor (IL21R, CD360, K05075): human IL21R
- interleukin 13 receptor alpha-1 (IL13RA1, CD213A1, K05076): human IL13RA1
- interleukin 13 receptor alpha-2 (IL13RA2, CD213A2, K05077): human IL13RA2
- thymic stromal-derived lymphopoietin receptor (TSLPR, K05078): human CRLF2
- erythropoietin receptor (EPOR, K05079): human EPOR
- growth hormone receptor (GHR, K05080): human GHR
- prolactin receptor (PRLR, K05081): human PRLR
- thrombopoietin receptor (TPOR, MPL, K05082): human MPL
- platelet-derived growth factor receptor beta (PDGFRB, CD140B, K05089) [EC 2.7.10.1]: human PDGFRB
- interferon receptor 1 (IFNAR1, K05130): human IFNAR1
- interferon receptor 2 (IFNAR2, K05131): human IFNAR2
- interferon gamma receptor 1 (IFNGR1, CD119, K05132): human IFNGR1
- interferon gamma receptor 2 (IFNGR2, K05133): human IFNGR2
- interleukin 10 receptor alpha (IL10RA, CD210A, K05134): human IL10RA
- interleukin 10 receptor beta (IL10RB, CD210B, K05135): human IL10RB
- interleukin 20 receptor alpha (IL20RA, K05136): human IL20RA
- interleukin 20 receptor beta (IL20RB, K05137): human IL20RB
- interleukin 22 receptor alpha 1 (IL22RA1, K05138): human IL22RA1
- interleukin 22 receptor alpha 2 (IL22RA2, K05139): human IL22RA2
- interferon lambda receptor 1 (IFNLR1, IL28RA, K05140): human IFNLR1
- interleukin 6 (IL6, K05405): human IL6
- interleukin 12A (IL12A, K05406): human IL12A
- interferon alpha (IFNA, K05414): human IFNA1, IFNA2, IFNA4, IFNA5, IFNA6, IFNA7, IFNA8, IFNA10, IFNA13, IFNA14, IFNA16, IFNA17, IFNA21
- interferon beta (IFNB, K05415): human IFNB1
- interleukin 11 (IL11, K05417): human IL11
- oncostatin M (OSM, K05418): human OSM
- leukemia inhibitory factor (LIF, K05419): human LIF
- ciliary neurotrophic factor (CNTF, K05420): human CNTF
- cardiotrophin-like cytokine factor 1 (CLCF1, BSF3, K05421): human CLCF1
- cardiotrophin 1 (CTF1, CT1, K05422): human CTF1
- granulocyte colony-stimulating factor (CSF3, GCSF, K05423): human CSF3
- leptin (LEP, K05424): human LEP
- interleukin 12B (IL12B, K05425): human IL12B
- interleukin 23 subunit alpha (IL23A, K05426): human IL23A
- granulocyte-macrophage colony-stimulating factor (CSF2, GMCSF, K05427): human CSF2
- interleukin 5 (IL5, K05428): human IL5
- interleukin 2 (IL2, K05429): human IL2
- interleukin 4 (IL4, K05430): human IL4
- interleukin 7 (IL7, K05431): human IL7
- interleukin 9 (IL9, K05432): human IL9
- interleukin 15 (IL15, K05433): human IL15
- interleukin 21 (IL21, K05434): human IL21
- interleukin 13 (IL13, K05435): human IL13
- thymic stromal lymphopoietin (TSLP, K05436): human TSLP
- erythropoietin (EPO, K05437): human EPO
- growth hormone (GH, K05438): human CSH1, CSH2, CSHL1, GH1, GH2
- prolactin (PRL, K05439): human PRL
- interferon omega (IFNW, K05440): human IFNW1
- interferon kappa (IFNK, K05441): human IFNK
- interferon epsilon (IFNE, K05442): human IFNE
- interleukin 10 (IL10, CSIF, K05443): human IL10
- interleukin 19 (IL19, K05444): human IL24, IL19, IL20
- interleukin 22 (IL22, IL-TIF, K05445): human IL22
- interleukin 26 (IL26, K05446): human IL26
- interferon lambda 1 (IFNL1, IL29, K05447): human IFNL2, IFNL3, IFNL1
- glial fibrillary acidic protein (GFAP, K05640): human GFAP
- tyrosine-protein phosphatase non-receptor type 6 (PTPN6, SHP1, K05697) [EC 3.1.3.48]: human PTPN6
- cyclin-dependent kinase inhibitor 1A (CDKN1A, P21, K06625): human CDKN1A
- thrombopoietin (THPO, K06854): human THPO
- serine/threonine-protein kinase mTOR (MTOR, FRAP, K07203) [EC 2.7.11.1]: human MTOR; budding yeast TOR1, TOR2
- tyrosine-protein phosphatase non-receptor type 11 (PTPN11, SHP2, K07293) [EC 3.1.3.48]: human PTPN11
- G1/S-specific cyclin-D2 (CCND2, K10151): human CCND2
- G1/S-specific cyclin-D3 (CCND3, K10152): human CCND3
- Janus kinase 1 (JAK1, K11217) [EC 2.7.10.2]: human JAK1
- Janus kinase 3 (JAK3, K11218) [EC 2.7.10.2]: human JAK3
- non-receptor tyrosine-protein kinase TYK2 (TYK2, K11219) [EC 2.7.10.2]: human TYK2
- signal transducer and activator of transcription 1 (STAT1, K11220): human STAT1
- signal transducer and activator of transcription 2 (STAT2, K11221): human STAT2
- signal transducer and activator of transcription 4 (STAT4, K11222): human STAT4
- signal transducer and activator of transcription 5A (STAT5A, K11223): human STAT5A
- signal transducer and activator of transcription 5B (STAT5B, K11224): human STAT5B
- signal transducer and activator of transcription 6 (STAT6, K11225): human STAT6
- four and a half LIM domains protein 1 (FHL1, SLIM1, K14365): human FHL1
- E3 SUMO-protein ligase PIAS2 (PIAS2, K16063) [EC 2.3.2.-]: human PIAS2
- E3 SUMO-protein ligase PIAS3 (PIAS3, K16064) [EC 2.3.2.-]: human 101060431, PIAS3
- E3 SUMO-protein ligase PIAS4 (PIAS4, K16065) [EC 2.3.2.27]: human PIAS4
- unpaired (UPD, K16689)
- platelet-derived growth factor subunit B (PDGFB, K17386): human PDGFB
- tyrosine-protein phosphatase non-receptor type 2 (PTPN2, PTPT, K18026) [EC 3.1.3.48]: human PTPN2
- interleukin 27 receptor alpha (IL27RA, K19598): human IL27RA
- cytokine receptor domeless (DOME, K19599)
- interleukin 27 subunit alpha (IL27, IL27A, K22629): human IL27
- interleukin 31 receptor subunit alpha (IL31RA, K22630): human IL31RA
- interleukin 31 (IL31, K22631): human IL31
- interleukin 20 (IL20, K22667): human IL20
- interleukin 24 (IL24, K22668): human IL24
- interferon lambda 2/3 (IFNL2_3, IL28, K22669): human IFNL2, IFNL3
- cardiotrophin 2 (CTF2, K24382)

The pathway described above: JAK-STAT signaling pathway
KEGG reference pathway map04630
Class: Environmental Information Processing > Signal transduction

The Janus kinase/signal transducers and activators of transcription (JAK/STAT) pathway is one of a handful of pleiotropic cascades used to transduce a multitude of signals for development and homeostasis in animals, from humans to flies. In mammals, the JAK/STAT pathway is the principal signaling mechanism for a wide array of cytokines and growth factors. Following the binding of cytokines to their cognate receptor, STATs are activated by members of the JAK family of tyrosine kinases. Once activated, they dimerize and translocate to the nucleus and modulate the expression of target genes. In addition to the activation of STATs, JAKs mediate the recruitment of other molecules such as the MAP kinases, PI3 kinase etc. These molecules process downstream signals via the Ras-Raf-MAP kinase and PI3 kinase pathways which results in the activation of additional transcription factors.

[Network elements (human)]
- Cytokine-Jak-STAT signaling pathway (N00053)
- EGF-Jak-STAT signaling pathway (N00094)
- IL10 family to Jak-STAT signaling pathway (N00415)
- IL2 family to Jak-STAT signaling pathway (N01554)
- Hormone-like-cytokine to Jak-STAT signaling pathway (N01555)
- IL6 family to Jak-STAT signaling pathway (N01556)
- IL12/23 to Jak-STAT signaling pathway (N01557)
- Type I interferon to Jak-STAT signaling pathway (N01558)
- Type II interferon to Jak-STAT signaling pathway (N01559)
- IL3 family to Jak-STAT signaling pathway (N01804)

[Related pathways]
- MAPK signaling pathway (map04010)
- Cytokine-cytokine receptor interaction (map04060)
- Cell cycle (map04110)
- Ubiquitin mediated proteolysis (map04120)
- PI3K-Akt signaling pathway (map04151)
- Apoptosis (map04210)

[Cross-references]
- GO: 0007259

[References]
- Harrison DA. The Jak/STAT pathway. Cold Spring Harb Perspect Biol 4:a011205 (2012) doi:10.1101/cshperspect.a011205
- Kiu H and Nicholson SE. Biology and significance of the JAK/STAT signalling pathways. Growth Factors 30:88-106 (2012) doi:10.3109/08977194.2012.660936
- Hervas-Stubbs S et al. Direct effects of type I interferons on cells of the immune system. Clin Cancer Res 17:2619-27 (2011) doi:10.1158/1078-0432.CCR-10-1114
- Fish EN and Platanias LC. Interferon receptor signaling in malignancy: a network of cellular pathways defining biological outcomes. Mol Cancer Res 12:1691-703 (2014) doi:10.1158/1541-7786.MCR-14-0450
- Ivanenkov YA et al. Small molecule inhibitors of NF-kB and JAK/STAT signal transduction pathways as promising anti-inflammatory therapeutics. Mini Rev Med Chem 11:55-78 (2011) doi:10.2174/138955711793564079
- O'Shea JJ et al. The JAK-STAT pathway: impact on human disease and therapeutic intervention. Annu Rev Med 66:311-28 (2015) doi:10.1146/annurev-med-051113-024537
- Zoranovic T et al. Regulation of proliferation, cell competition, and cellular growth by the Drosophila JAK-STAT pathway. JAKSTAT 2:e25408 (2013) doi:10.4161/jkst.25408
- Ungureanu D and Silvennoinen O. SLIM trims STATs: ubiquitin E3 ligases provide insights for specificity in the regulation of cytokine signaling. Sci STKE 2005:pe49 (2005) doi:10.1126/stke.3042005pe49
- Richard AJ and Stephens JM. The role of JAK-STAT signaling in adipose tissue function. Biochim Biophys Acta 1842:431-9 (2014) doi:10.1016/j.bbadis.2013.05.030
- Sun Y et al. STAT3 represents a molecular switch possibly inducing astroglial instead of oligodendroglial differentiation of oligodendroglial progenitor cells in Theiler's murine encephalomyelitis. Neuropathol Appl Neurobiol 41:347-70 (2015) doi:10.1111/nan.12133
- Hirano T et al. Roles of STAT3 in mediating the cell growth, differentiation and survival signals relayed through the IL-6 family of cytokine receptors. Oncogene 19:2548-56 (2000) doi:10.1038/sj.onc.1203551
- Rane SG and Reddy EP. Janus kinases: components of multiple signaling pathways. Oncogene 19:5662-79 (2000) doi:10.1038/sj.onc.1203925
- Heim MH. The Jak-STAT pathway: specific signal transduction from the cell membrane to the nucleus. Eur J Clin Invest 26:1-12 (1996) PMID:8682149
- Morris R et al. The molecular details of cytokine signaling via the JAK/STAT pathway. Protein Sci 27:1984-2009 (2018) doi:10.1002/pro.3519
- Tzeng HT et al. Targeting the JAK-STAT pathway in autoimmune diseases and cancers: A focus on molecular mechanisms and therapeutic potential. Biochem Pharmacol 193:114760 (2021) doi:10.1016/j.bcp.2021.114760
- Salas A et al. JAK-STAT pathway targeting for the treatment of inflammatory bowel disease. Nat Rev Gastroenterol Hepatol 17:323-337 (2020) doi:10.1038/s41575-020-0273-0
- PubMed ids linked to this entry: 10851053, 11114747, 16204702, 21034406, 21372217, 22339650, 22383755, 23735217, 24069565, 24606160, 25217450, 25587654, 30267440, 8682149, 32203403, 34492272
